# 4'-Hydroxyacetophenone
KEGG compound C10700
Also called: (4-Hydroxyphenyl)ethan-1-one

## Properties
* Formula: C8H8O2
* Exact mass: 136.0524
* Mol weight: 136.15

## Reactions
* 4,4'-Dihydroxy-alpha-methylstilbene + Oxygen <=> 4-Hydroxybenzaldehyde + 4'-Hydroxyacetophenone (R06886, EC 1.3.-.-)
* 1-(4'-Hydroxyphenyl)ethanol + NAD+ <=> 4'-Hydroxyacetophenone + NADH + H+ (R06891, EC 1.1.1.-)
* 4'-Hydroxyacetophenone + NADPH + H+ + Oxygen <=> 4-Hydroxyphenyl acetate + NADP+ + H2O (R06892, EC 1.14.13.84)

## Pathways
* Bisphenol degradation (map00363)
* Metabolic pathways (map01100)
* Microbial metabolism in diverse environments (map01120)

## Cross-references
* CAS: 99-93-4
* PubChem: 12883
* ChEBI: 28032
* KNApSAcK: C00002698
* PDB-CCD: AC6[PDBj]
* J-GLOBAL: J4.976J
